Gluconeogenesis in Levilactobacillus brevis (strain ATCC 367 / BCRC 12310 / CIP 105137 / JCM 1170 / LMG 11437 / NCIMB 947 / NCTC 947) (Lactobacillus brevis)

Class: Carbohydrate biosynthesis

Member: Glucose-6-phosphate isomerase, gene pgi (LVIS_1312), UniProt Q03QV7, EC 5.3.1.9
  alpha-D-glucose 6-phosphate = beta-D-fructose 6-phosphate [RHEA:11816]
  Location: Cytoplasm
  Evidence for the pathway: by sequence model
Member: Triosephosphate isomerase, gene tpiA (LVIS_0663), UniProt Q03SL6, EC 5.3.1.1
  D-glyceraldehyde 3-phosphate = dihydroxyacetone phosphate [RHEA:18585]
  Location: Cytoplasm
  Function: Involved in the gluconeogenesis. Catalyzes stereospecifically the conversion of dihydroxyacetone phosphate (DHAP) to D-glyceraldehyde-3-phosphate (G3P).
  Evidence for the pathway: by sequence model
